MNXR155535: Diacylglycerol acylhydrolase (18:1(9Z)/20:5(5Z,8Z,11Z,14Z,17Z))

Reaction: 1,2-Diacyl-sn-glycerol(18:1(9Z)/20:5(5Z,8Z,11Z,14Z,17Z)) + H2O = 1-monoacylglycerol (18:1(9Z)) + (5Z,8Z,11Z,14Z,17Z)-eicosapentaenoate
Not balanced or not checked.

The same reaction in each source database:
- BiGG DAGAH_OLE_EPA_c (Diacylglycerol acylhydrolase (18:1(9Z)/20:5(5Z,8Z,11Z,14Z,17Z))): H+ + Timnodonic acid C20:5, n-3 + 1-monoacylglycerol (18:1(9Z)) = H2O H2O + 1,2-Diacyl-sn-glycerol(18:1(9Z)/20:5(5Z,8Z,11Z,14Z,17Z))
